Organism: Homo sapiens
Source: UniProt keyword, keyword

Members (170):
- AANAT, ABHD14B, ABHD5, ACAA1, ACAA2, ACAT1, ACAT2, AGPAT1, AGPAT2, AGPAT3, AGPAT4, AGPAT5, ALAS1, ALAS2, ASPG, ATAT1, ATE1, AWAT1, AWAT2, BAAT, CASD1, CDY1, CDY2A, CHAT, CIITA, CLOCK, CPT1A, CPT1B, CPT1C, CPT2, CRAT, CREBBP, CROT, DBT, DGAT1, DGAT2, DGAT2L6, DLAT, DLST, ELP3, EP300, ESCO1, ESCO2, F13A1, GCAT, GGT1, GGT3P, GGT5, GGT6, GGT7
- GLYAT, GLYATL1, GLYATL1B, GLYATL2, GLYATL3, GNPAT, GNPNAT1, GPAM, GPAT2, GPAT3, GPAT4, GTF2B, GTF3C4, HADHB, HAT1, HGSNAT, HHAT, KAT2A, KAT2B, KAT5, KAT6A, KAT6B, KAT7, KAT8, KMT2C, LCAT, LCLAT1, LIPT1, LIPT2, LPCAT1, LPCAT2, LPCAT3, LPCAT4, LPGAT1, LRAT, MBOAT1, MBOAT2, MBOAT4, MBOAT7, MCM3AP, MOGAT1, MOGAT2, MOGAT3, NAA10, NAA11, NAA20, NAA30, NAA40, NAA50, NAA60
- NAA80, NAGS, NAT1, NAT10, NAT14, NAT16, NAT2, NAT8, NAT8B, NAT8L, NAT9, NCOA1, NCOA3, NMT1, NMT2, OSGEP, OSGEPL1, OXSM, PIGW, PLA2G15, PLAAT2, PLAAT5, PNPLA3, PORCN, QPCT, QPCTL, SAT1, SAT2, SATL1, SCP2, SIRT6, SOAT1, SOAT2, SPTLC1, SPTLC2, SPTLC3, TAF1, TAFAZZIN, TGM1, TGM2, TGM3, TGM4, TGM5, TGM6, TGM7, TMEM68, ZDHHC1, ZDHHC11, ZDHHC11B, ZDHHC12
- ZDHHC13, ZDHHC14, ZDHHC15, ZDHHC16, ZDHHC17, ZDHHC18, ZDHHC19, ZDHHC2, ZDHHC20, ZDHHC21, ZDHHC22, ZDHHC23, ZDHHC24, ZDHHC3, ZDHHC4, ZDHHC5, ZDHHC6, ZDHHC7, ZDHHC8, ZDHHC9

Category: Acyltransferase